Published model iRS605_fixed: Sphingolipid metabolism
Organism: an organism that the file does not name
2 reactions.
The model file names no subsystems; reactions are grouped by the subsystem or pathway that their identifiers have in BiGG, VMH, KEGG or MetaCyc, so a group may be only a fragment of its pathway.

- Ceramide-2 (Phytosphingosine:n-C24:0) + H+ + NADPH + O2 => Ceramide-3 (Phytosphingosine:n-C24:0OH) + H2O + NADP+ in the cytosol. Ceramide-3 synthase (24C), no gene assigned.
- Ceramide-2 (Phytosphingosine:n-C26:0) + H+ + NADPH + O2 => Ceramide-3 (Phytosphingosine:n-C26:0OH) + H2O + NADP+ in the cytosol. Ceramide-3 synthase (26C), no gene assigned.